Caption: . Schematic representation of dhurrin biosynthesis (left) derived from the aromatic amino acid tyrosine and phenylpropanoid biosynthesis derived from the aromatic amino acid phenylalanine. The core phenylpropanoid pathway branches out into a metabolic grid of downstream pathways leading to the production of e.g. flavonoids and stilbenes and monomeric units as building blocks for plant polymers. Selected phenylpropanoid branches discussed in the main text are presented. P450 enzymes are colored in orange and other enzymes are colored in green. Abbreviations: C3′H, p-coumaroylshikimate 3′-hydroxylase (CYP98A); C4H, cinnamate-4-hydroxylase (CYP73A); CHI, chalcone isomerase; CHR, chalcone reductase; CHS, chalcone synthase, 4CL, 4-coumaric acid CoA ligase; F3H, flavanone 3-hydroxylase; F3′H, flavonoid 3′ hydroxylase (CYP75B); FNSII, flavone synthase II (CYP93B); HCT, hydroxycinnamoyl transferase; IFS, isoflavone synthase; PAL, phenylalanine lyase; VAN, vanillin synthase. Broken arrows indicate multistep enzymatic reactions. Box around vanillin glucoside indicates compartmentalization.
Paper: Dynamic metabolic solutions to the sessile life style of plants. Camilla Knudsen, et al. Nat Prod Rep. 2018 Nov 1;35(11):1140-1155. PMC6254060, F2
Pathway figure: Dynamic metabolic solutions to the sessile life style of plants
